Curated chemical-gene interactions, Comparative Toxicogenomics Database
Organism: Gallus gallus

Effects on cell and tissue processes:
- the compound results in increased neutrophic extracellular trap formation, in Granulocytes (PMID 35508807)
- the compound results in increased positive regulation of reactive oxygen species biosynthetic process, in Granulocytes (PMID 35508807)

Compound: Zymosan (MeSH D015054)
